Illustration of semaphorin 6A–D signaling pathways and their interaction with the cellular molecular network in cancer cells
Semaphorin 6 Family—An Important Yet Overlooked Group of Signaling Proteins Involved in Cancerogenesis. Wiktor Wagner, et al. Cancers (Basel). 2023 Dec;15(23). PMC10705753, F1

Illustration of semaphorin 6A–D signaling pathways and their interaction with the cellular molecular network in cancer cells. Activation of semaphorin signaling either via the “forward” (via plexins) or “reverse” mode by engaging RTK signaling is often associated with enhanced tumor angiogenesis, metastasis, and resistance to anticancer therapy. Pharmacological intervention (clofibrate, troglitazone, retinoic acid (RA)), molecular downregulation of SEMA6 activity (by dominant negative SEMA6A-1 soluble extracellular domain, SEMA-ECD), downregulation of protein expression (miRNA), or even upregulation of SEMA6 expression (SEMA6C) may be beneficial as adjuvants along with anticancer therapeutics. VEGF: vascular endothelial growth factor; VEGFR1/2: vascular endothelial growth factor receptor 1/2; Src: Src kinase; FAK: focal adhesion kinase; ERK: extracellular signal-regulated kinase; RhoA: transforming protein RhoA; YAP: Yes-associated protein; PI3K: phosphoinositide 3-kinase; AKT: protein kinase B; MAPK: mitogen-activated protein kinase; NfkB: nuclear factor kappa-light-chain-enhancer of activated B cells; NOTCH1: neurogenic locus notch homolog protein 1; HES1: transcription factor HES1; FGFR1: fibroblast growth factor receptor 1; PPARα: peroxisome proliferator-activated receptor α; PPARγ: peroxisome proliferator-activated receptor γ; RXR: retinoid X receptor; GSK3: glycogen synthase kinase 3; Wnt: Wnt signaling pathway; STAT3: signal transducer and activator of transcription 3; EMT: epithelial to mesenchymal transition

Automatic matches of the figure's words to Homo sapiens gene names (unchecked): ECD, SEMA6B, SEMA6C, SEMA6D, PPARA, TCF4, SNAI2, SRC, RHOA, STAT3, ZEB2, NOTCH1, FGFR1, ZEB1, HES1, GNG11, CTNNB1, CCND1
